Pathway: 5-phospho-alpha-D-ribose 1-diphosphate biosynthesis
Organism: Buchnera aphidicola subsp. Acyrthosiphon pisum (strain APS) (Acyrthosiphon pisum symbiotic bacterium)

Class: Metabolic intermediate biosynthesis

Sub-pathway: 5-phospho-alpha-D-ribose 1-diphosphate from D-ribose 5-phosphate (route I)
Step 1 of 1: Ribose-phosphate pyrophosphokinase, gene prs (BU169), UniProt P57266, EC 2.7.6.1
  D-ribose 5-phosphate + ATP = 5-phospho-alpha-D-ribose 1-diphosphate + AMP + H(+) [RHEA:15609]
  Cofactors: Mg(2+)
  Location: Cytoplasm
  Evidence for the pathway: by sequence model
